Caption: Simplified scheme summarizing the effect of aging and MPTP on Nrf2-ARE axis dysfunction-mediated Wnt/β-catenin signaling dysregulation in NPCs associated with neurogenic impairment. In young mice, a regulatory circuit linking microglial activation and proinflammatory cytokine to Nrf2-ARE protective pathway in SVZ, provides an efficient self-adaptive mechanism against inflammatory/neurotoxin-induced oxidative stress. In addition to governing the redox balance within the SVZ niche, the Nrf2-induced Hmox target gene may simultaneously protect astrocytes, thereby upregulating the expression of vital Wnt signaling elements that switch on key components required for maintaining SVZ cells in a proliferative state, for promoting differentiation, and/or for exerting neuroprotective effects. Cross talk between two pivotal pathways, the PI3-K/Akt/GSK-3β and Wnt/β-catenin signaling cascades, appears to finely control the transcriptional activator, β-catenin, which in turn represents a point of convergence to direct proliferation/differentiation/survival in the SVZ stem niche. Importantly, SVZ “rejuvenation” may have beneficial consequences for DAergic neuroprotection, and vice versa. Astrocytes (blue), neuroblasts (red), transit-amplifying cells (yellow), and ependymal cells (purple) in SVZ niche are schematically illustrated.
Paper: Aging-Induced Nrf2-ARE Pathway Disruption in the Subventricular Zone Drives Neurogenic Impairment in Parkinsonian Mice via PI3K-Wnt/β-Catenin Dysregulation. Francesca L'Episcopo, et al. J Neurosci. 2013 Jan 23;33(4):1462-1485. PMC3564519, Figure 12
Pathway figure: Simplified scheme summarizing the effect of aging and MPTP on Nrf2-ARE axis dysfunction-mediated Wnt/Beta-catenin signaling dysregulation in NPCs associated with neurogenic impairment
